# Q30069
Organism: Homo sapiens

Complexes listed under this subunit:
Q30069 x2, U3PYM0 x2 [PDB; PDB:6dfx]
O19707 x2, Q30069 x2 [PDB; PDB:8vd0, PDB:6xcp, PDB:6xco, PDB:8vcy, PDB:6xc9, PDB:8vd2, PDB:8vdu]